Curated chemical-gene interactions, Comparative Toxicogenomics Database
Organism: Callithrix jacchus

The compound results in decreased expression of protein:
- TH (PMID 16026462)

Interactions in context:
- [levodopa methyl ester co-treated with the compound] results in increased expression of LRRK2 mRNA (PMID 17614947)

Compound: 1-Methyl-4-phenyl-1,2,3,6-tetrahydropyridine (MeSH D015632)
